Category: roundabout
Organism: Homo sapiens
Source: Almen2009, functional category of intercellular communication
Parent category: receptor

Members (4):
- ROBO1, ROBO2, ROBO3, ROBO4